MNXR181955: aldehyde dehydrogenase [NAD(P)+]

Reaction: (R)-lactate + NADPH = methylglyoxal + NADP(+) + H2O
Not balanced or not checked.
Compounds:
- (R)-lactate (MNXM1371362; chebi:16004), C3H5O3, charge -1, SMILES C[C@@H](O)C(=O)[O-]
- NADPH (MNXM738702; chebi:57783), C21H26N7O17P3, charge -4, SMILES NC(=O)C1=CN([C@@H]2O[C@H](COP(=O)([O-])OP(=O)([O-])OC[C@H]3O[C@@H](N4C=NC5=C4N=CN=C5N)[C@H](OP(=O)([O-])[O-])[C@@H]3O)[C@@H](O)[C@H]2O)C=CC1
- methylglyoxal (MNXM310; chebi:17158), C3H4O2, charge 0, SMILES CC(=O)C=O
- NADP(+) (MNXM5; chebi:58349), C21H25N7O17P3, charge -3, SMILES NC(=O)C1=CC=C[N+]([C@@H]2O[C@H](COP(=O)([O-])OP(=O)([O-])OC[C@H]3O[C@@H](N4C=NC5=C4N=CN=C5N)[C@H](OP(=O)([O-])[O-])[C@@H]3O)[C@@H](O)[C@H]2O)=C1
- H2O (WATER; mnx:WATER), H2O, charge 0, SMILES [H]O[H]
EC numbers: 1.2.1.5 (aldehyde dehydrogenase [NAD(P)(+)])

The same reaction in each source database:
- ModelSEED rxn36646 (aldehyde dehydrogenase [NAD(P)+]; ALDEHYDE-DEHYDROGENASE-NADORNOP+-RXN.c.metaexp.D-LACTATE_METHYL-GLYOXAL_NADP_NADPH; ALDH; aldehyde:NAD(P)+ oxidoreductase): H2O + NADP + 2-Oxopropanal = NADPH + D-Lactate
